Causal activity model. Organism: Saccharomyces cerevisiae S288C.

1. mRNA binding, enabled by TDH3 [direct assay: PMID 37792491]
   input: FAS1 [PMID 37792491]

Gene products: FAS1, TDH3

Model: TDH3 moonlights as an mRNA binding protein